Reaction: UDPglucose + Caffeate <-> UDP + Caffeoyl glucoside (SABIO-RK)
MetaNetX Reaction: MNXR172994

Vitis vinifera: Hexosyltransferases (EC 2.4.1).
  UDPglucose + Caffeate => UDP + Caffeoyl glucoside; recombinant; pH 8, 30 °C; concentration(UDPglucose) 0.0005 M, Km(Caffeate) 0.0003755 ± 3.312e-05 M, concentration(Caffeate) 1e-05 to 0.003 M, kcat/Km(Caffeate) 3169 M^-1 s^-1, kcat 1.19 ± 0.1 s^-1